Reaction: formaldehyde + NADP(+) + H2O = 2 H(+) + formate + NADPH
Mass and charge balanced.
Compounds:
- formaldehyde (MNXM1364673; chebi:16842), CH2O, charge 0, SMILES [H]C([H])=O
- NADP(+) (MNXM5; chebi:58349), C21H25N7O17P3, charge -3, SMILES NC(=O)C1=CC=C[N+]([C@@H]2O[C@H](COP(=O)([O-])OP(=O)([O-])OC[C@H]3O[C@@H](N4C=NC5=C4N=CN=C5N)[C@H](OP(=O)([O-])[O-])[C@@H]3O)[C@@H](O)[C@H]2O)=C1
- H2O (WATER; mnx:WATER), H2O, charge 0, SMILES [H]O[H]
- H(+) (MNXM1; mnx:PROTON), H, charge 1, SMILES [H+]
- formate (MNXM39; chebi:15740), CHO2, charge -1, SMILES [H]C(=O)[O-]
- NADPH (MNXM738702; chebi:57783), C21H26N7O17P3, charge -4, SMILES NC(=O)C1=CN([C@@H]2O[C@H](COP(=O)([O-])OP(=O)([O-])OC[C@H]3O[C@@H](N4C=NC5=C4N=CN=C5N)[C@H](OP(=O)([O-])[O-])[C@@H]3O)[C@@H](O)[C@H]2O)C=CC1

The same reaction in each source database:
- SABIO-RK: H2O + NADP+ + Formaldehyde = H+ + NADPH + Formate

Names: aldehyde dehydrogenase (NADP(+))
EC numbers: 1.2.1.4 (aldehyde dehydrogenase (NADP(+)))
Source identifiers: SABIO-RK 14360
MetaNetX MNXR172245
